Target: RAB27B
Organism: Homo sapiens
Identifier: O00194
Protein name: Ras-related protein Rab-27B

Regulation collected from pathway and interaction resources:
hsa-miR-186 targets the mRNA of RAB27B [miRTarBase; PMID 34291859]
hsa-miR-193;hsa-miR-193a targets the mRNA of RAB27B [miRTarBase; PMID 26913720]
Binding partners, no direction known: DHPS [HuRI, IntAct; PMID 25416956, 32296183]; MLPH [HINT, HPRD, HuRI, IntAct, SPIKE; PMID 11980908, 33961781, 11856727, 32296183, 16189514]; RPH3AL [HPRD, HuRI; PMID 12578829]; SYTL4 [HINT, HPRD, SPIKE; PMID 11956164, 33961781, 16189514]; SYTL5 [HINT, HuRI, IntAct; PMID 33961781, 25416956, 31515488]

Intercellular roles and location: intracellular